PPIH-PRPF3-PRPF4 complex
Homo sapiens, CORUM

Functions: mRNA splicing, via spliceosome
Cell line: HeLa cells
Purification: molecular sieving
Reference: PMID 9404889

Subunits (3):
- PPIH (peptidylprolyl isomerase H): Peptidyl-prolyl cis-trans isomerase H
- PRPF3 (pre-mRNA processing factor 3): U4/U6 small nuclear ribonucleoprotein Prp3
- PRPF4 (pre-mRNA splicing tri-snRNP complex factor PRPF4): U4/U6 small nuclear ribonucleoprotein Prp4
